Regulon: T-box(His) regulon
Species: Clostridium sp. OhILAs
Database: RegPrecise 3
Biological process: Amino acid metabolism
Effector: His-tRNA
Regulator family: RF00230
Regulog: T-box(His) - Clostridiaceae
Regulator type: RNA regulatory element
Size: 3 genes in 1 operons
Method: comparative genomics reconstruction; positions are relative to the first gene's start codon

Regulated operons:
Operon hisX-hisY-hisZ
  Element: TTAAAAAGCGTTGAT... at -415 (score 102.8)
  hisX (Clos_2594): Histidine ABC transporter, histidine-binding protein (TC 3.A.1)
  hisY (Clos_2593): Histidine ABC transporter, permease protein
  hisZ (Clos_2592): Histidine ABC transporter, ATP-binding protein
